# erythritol transport system substrate-binding protein
KEGG ortholog K17202
Symbol: eryG

## Pathways
- ABC transporters (map02010)

## Functional classification
- KEGG Orthology (KO) > Brite Hierarchies > Protein families: signaling and cellular processes > Transporters
- Transporters > ABC transporters, prokaryotic type > Saccharide, polyol, and lipid transporters > Erythritol transporter

## Cross-references
- COG: COG1879
- TC: 3.A.1.2.11 3.A.1.2.16

## References
- Yost CK et al. Characterization of genes involved in erythritol catabolism in Rhizobium leguminosarum bv. viciae. Microbiology 152:2061-74 (2006) doi:10.1099/mic.0.28938-0
- Geddes BA et al. A locus necessary for the transport and catabolism of erythritol in Sinorhizobium meliloti. Microbiology 156:2970-81 (2010) doi:10.1099/mic.0.041905-0
